Organism: Photobacterium profundum (strain SS9)

Sub-pathway: (R)-lactate from methylglyoxal
Step 2 of 2: Hydroxyacylglutathione hydrolase, gene gloB (PBPRA2920), UniProt Q6LN63, EC 3.1.2.6
  an S-(2-hydroxyacyl)glutathione + H2O = a 2-hydroxy carboxylate + glutathione + H(+) [RHEA:21864]
  Cofactors: Zn(2+)
  Evidence for the pathway: by sequence model

Pathway: methylglyoxal degradation (secondary metabolite metabolism) in Photobacterium profundum (strain SS9).
